Disease: Plague
KEGG disease H00297
Category: Bacterial infectious disease

Plague is a deadly infectious disease caused by Yersinia pestis. The pathogen has rodent reservoirs and is transmitted to humans usually by fleas as vectors. There are three major manifestations: bubonic, septicemic, and pneumonic plagues. Severe epidemics in the past include the Plague of Justinian in the sixth century, the Black Death in the fourteenth century, and the Third Pandemic that began in Central Asia in the nineteenth century. The genome sequences have been determined for the strains responsible for these epidemics.

Pathogens
Yersinia pestis CO92 (biovar Orientalis) (Third Pandemic)
Yersinia pestis KIM (biovar Mediaevalis) (Black Death)
Yersinia pestis Antiqua,Nepal516 (biovar Antiqua) (Plague of Justinian)
Yersinia pestis Pestoides F
Yersinia pestis Angola
Yersinia pestis D106004
Yersinia pestis D182038

Networks
TLR signaling (nt06517)
NLR signaling (nt06521)
TCR/BCR signaling (nt06537)

Drugs
Tetracycline hydrochloride
Doxycycline
Doxycycline hyclate
Doxycycline calcium
Minocycline hydrochloride
Streptomycin sulfate
Demeclocycline hydrochloride
Ciprofloxacin
Ciprofloxacin hydrochloride
Levofloxacin
Moxifloxacin hydrochloride

Classification
Human diseases in ICD-11 classification > 01 Certain infectious or parasitic diseases > Certain zoonotic bacterial diseases > 1B93  Plague
Pathway-based classification of diseases > Immune system > nt06517  TLR signaling
Pathway-based classification of diseases > Immune system > nt06521  NLR signaling
Pathway-based classification of diseases > Immune system > nt06537  TCR/BCR signaling
Genome-based classification of infectious diseases > Bacterial infections > Infections caused by enterobacteria
Infectious diseases by law in Japan [br08406.html]
Specified pathogens by law in Japan [br08416.html]

Comment
Vector: Xenopsylla cheopis (rat flea)
murine toxin [KO:K11009]

Cross-references
ICD-11: 1B93
MeSH: D010930
MedlinePlus: 000596
